AP5S1 (Homo sapiens): relations recorded in Comparative Toxicogenomics Database

AP5S1 is affected by (-)-epigallocatechin 3-gallate [PMID 22079256]; 2-deoxy-D-glucose [PMID 33770205]; N(alpha)-methyl-L-tryptophan [PMID 31054353]; benzo[a]pyrene [PMID 27901495]; copper(II) sulfate [PMID 19549813]; leflunomide [PMID 28988120]; methotrexate [PMID 33770205]; nickel atom [PMID 25583101]; panobinostat [PMID 33770205]; potassium chromate [PMID 22079256]; temozolomide [PMID 31758290]; trichostatin A [PMID 28542535, 33770205]; tunicamycin [PMID 33770205]; valproic acid [PMID 25979313, 28001369, 29154799]; vorinostat [PMID 33770205].